(R)-pantothenate biosynthesis in Laribacter hongkongensis (strain HLHK9)

Class: Cofactor biosynthesis

Sub-pathway: beta-alanine from L-aspartate
Step 1 of 1: Aspartate 1-decarboxylase, gene panD (LHK_01400), UniProt C1D7F0, EC 4.1.1.11
  L-aspartate + H(+) = beta-alanine + CO2 [RHEA:19497]
  Cofactors: pyruvate
  Location: Cytoplasm
  Function: Catalyzes the pyruvoyl-dependent decarboxylation of aspartate to produce beta-alanine.
  Evidence for the pathway: by sequence model

Sub-pathway: (R)-pantothenate from (R)-pantoate and beta-alanine
Step 1 of 1: Pantothenate synthetase, gene panC (LHK_01399), UniProt C1D7E9, EC 6.3.2.1
  (R)-pantoate + beta-alanine + ATP = (R)-pantothenate + AMP + diphosphate + H(+) [RHEA:10912]
  Location: Cytoplasm
  Evidence for the pathway: by sequence model
